Man(2NAc3N)(3,-CH3C=NH)A-(beta1,4)-Man(2NAc3NAc)A-(beta1,3)-Fuc2NAc-PP-Undecaprenyl (cpd17100) in ModelSEED biochemistry

formula C81H137N5O28P4, charge 0

Formed in:
- UDP-N-acetyl-D-manosamine (2NAc3NAc) acid + Man(2NAc3NAc)A-(beta1,3)-Fuc2NAc-PP-Undecaprenyl <=> UMP + Man(2NAc3N)(3,-CH3C=NH)A-(beta1,4)-Man(2NAc3NAc)A-(beta1,3)-Fuc2NAc-PP-Undecaprenyl (rxn13923)
Consumed in:
- Pseudomonas aeruginosa LPS core+KDO2-lipidA + Man(2NAc3N)(3,-CH3C=NH)A-(beta1,4)-Man(2NAc3NAc)A-(beta1,3)-Fuc2NAc-PP-Undecaprenyl <=> Bactoprenyl diphosphate + Pseudomonas aeruginosa B-band lipopolysaccharide (rxn13877)